MAST1 (Homo sapiens): relations recorded in HumanCyc
The pairs below are inferred automatically from reactions and complexes. Any citations are for those, not for the pair itself.

MAST1 catalyses a step that follows the step catalysed by OGA [PMID 11788610].